Automatic matches of the figure's words to Homo sapiens gene names (unchecked): KYNU, KMO, QPRT
Automatic matches of the figure's words to Mus musculus gene names (unchecked): Kynu, Kmo, Qprt

Caption: Schematic representation of the tryptophan metabolism pathway. TRP, Tryptophan; IDO, Indoleamine-2,3-dioxygenase; KYN, Kynurenine; KAT, Kynurenine aminotransferase; KMO, Kynurenine 3-monoxygenase; KYNU, Kynureninase; 3-HK, 3-Hydroxykynurenine; AA, Anthranilic acid; 3-HANA, 3-Hydroxyanthranilic acid; KYNA, Kynurenic acid; 3-HAO, 3-Hydroxyanthranilic acid oxygenase; QUIN, Quinolinic acid; QPRT, Quinolinate phosphoribosyl transferase; NAD, nicotinamide adenine dinucleotide.
Paper: The Metabolic Factor Kynurenic Acid of Kynurenine Pathway Predicts Major Depressive Disorder. Hongye Liu, et al. Front Psychiatry. 2018;9:552. PMC6252326, F1
Pathway figure: Schematic representation of the tryptophan metabolism pathway
